Secondary metabolites from the deep-sea derived fungus Aspergillus terreus MCCC M28183
Secondary metabolites from the deep-sea derived fungus Aspergillus terreus MCCC M28183. Xiaomei Huang, et al. Front Microbiol. 2024;15(NA). PMC10899347, F4

Biosynthetic pathway of 1–3
